hsa-miR-3120-5p
Organism: Homo sapiens
Identifier: MIMAT0019198

Regulation collected from pathway and interaction resources:
- HIF1A (Hypoxia-inducible factor 1-alpha) induces transcription of hsa-miR-3120-5p [TransmiR; PMID 24011070]
- MRTFA (Myocardin-related transcription factor A) induces transcription of hsa-miR-3120-5p [TransmiR; PMID 23764775]
- SRF (Serum response factor) induces transcription of hsa-miR-3120-5p [TransmiR; PMID 23764775]
- TWIST1 (Twist-related protein 1) induces transcription of hsa-miR-3120-5p [TransmiR; PMID 24011070]